Organism: Mus musculus
Source: MitoCarta3.0 (Rath et al. 2021, PMID:33174596)

Members (11):
- Ethe1 (ethylmalonic encephalopathy 1): (matrix)
- Got2 (glutamatic-oxaloacetic transaminase 2, mitochondrial): (inner membrane)
- Mpst (mercaptopyruvate sulfurtransferase): (inner membrane)
- Msra (methionine sulfoxide reductase A): (matrix)
- Msrb2 (methionine sulfoxide reductase B2): (matrix)
- Slc25a14 (solute carrier family 25 (mitochondrial carrier, brain), member 14): (inner membrane)
- Slc25a30 (solute carrier family 25, member 30): (inner membrane)
- Sqor (sulfide quinone oxidoreductase): (inner membrane)
- Suox (sulfite oxidase): (intermembrane space)
- Tst (thiosulfate sulfurtransferase, mitochondrial): (matrix)
- Tstd1 (thiosulfate sulfurtransferase (rhodanese)-like domain containing 1)

Mitochondrial pathway: Sulfur metabolism
Parent terms: is a Metabolism
